Complex: Troponin complex
Species: Oryctolagus cuniculus
Database: CORUM
Functions: calcium ion binding; muscle contraction; muscle organ development; actin cytoskeleton
Purification: chromatography technologies
Reference: PMID 12395950

Subunits (3):
- TNNI2 (troponin I2, fast skeletal type): Troponin I, fast skeletal muscle
- TNNC2 (troponin C2, fast skeletal type): Troponin C, skeletal muscle
- TNNT3 (troponin T3, fast skeletal type): Troponin T, fast skeletal muscle
